# hsa-miR-3620-5p

Organism: Homo sapiens
Source: miRTarBase
Content: experimentally tested microRNA to target interactions; genes are those of the organism named

Weak evidence from HITS-CLIP, PMID 19536157 (6):
- SPA17 (sperm autoantigenic protein 17)
- ZSCAN25 (zinc finger and SCAN domain containing 25)
- HLA-B (major histocompatibility complex, class I, B)
- SLC39A11 (solute carrier family 39 member 11)
- SLC2A8 (solute carrier family 2 member 8)
- DAO (D-amino acid oxidase)

Weak evidence from HITS-CLIP, PMID 23313552 (3):
B4GALT7, COX6B1, WARS1

Weak evidence from HITS-CLIP, PMID 23824327 (14):
- CHST3 (carbohydrate sulfotransferase 3)
- DRAXIN (dorsal inhibitory axon guidance protein)
- ELK1 (ETS transcription factor ELK1)
- GDE1 (glycerophosphodiester phosphodiesterase 1)
- IPCEF1 (interaction protein for cytohesin exchange factors 1)
- LAX1 (lymphocyte transmembrane adaptor 1)
- MED28 (mediator complex subunit 28)
- NPTX1 (neuronal pentraxin 1)
- POU2F3 (POU class 2 homeobox 3)
- PPM1N (protein phosphatase, Mg2+/Mn2+ dependent 1N (putative))
- RAD54L2 (RAD54 like 2)
- SLC6A8 (solute carrier family 6 member 8)
- TIAL1 (TIA1 cytotoxic granule associated RNA binding protein like 1)
- ZMAT1 (zinc finger matrin-type 1)

Weak evidence from PAR-CLIP, PMID 20371350 (4):
RNF4, DMRT2, TUBB2A, TAF8

Weak evidence from PAR-CLIP, PMID 21572407 (1):
- PNRC2 (proline rich nuclear receptor coactivator 2)

Weak evidence from PAR-CLIP, PMID 22012620 (1):
FADS6

Weak evidence from PAR-CLIP, PMID 22100165 (1):
TIMM8B

Weak evidence from PAR-CLIP, PMID 23446348 (3):
GPX1 H1-4 SPTBN2

Weak evidence from PAR-CLIP, PMID 23592263 (7):
- SLC35H1 (solute carrier family 35 member H1)
- TMEM91 (transmembrane protein 91)
- CCNF (cyclin F)
- POM121C (POM121 transmembrane nucleoporin C)
- PLXND1 (plexin D1)
- KBTBD12 (kelch repeat and BTB domain containing 12)
- PHF19 (PHD finger protein 19)

Weak evidence from PAR-CLIP, PMID 26701625 (12):
- PKM (pyruvate kinase M1/2)
- COL1A1 (collagen type I alpha 1 chain)
- INAFM1 (InaF motif containing 1)
- FGF19 (fibroblast growth factor 19)
- AKT1S1 (AKT1 substrate 1)
- FBXW8 (F-box and WD repeat domain containing 8)
- TRIM28 (tripartite motif containing 28)
- SLC7A1 (solute carrier family 7 member 1)
- MAP1S (microtubule associated protein 1S)
- BARX2 (BARX homeobox 2)
- ADGRL1 (adhesion G protein-coupled receptor L1)
- CLDN4 (claudin 4)

Weak evidence from PAR-CLIP, PMID 27292025 (5):
ABCG8, ORC6, SKI, SLC12A7, UBALD2
